Target of rapamycin complex subunit LST8 (gene MLST8, UniProt Q17QU5, BMDBP02204)

Organism: Bos taurus
Type: enzyme
Specific function: Subunit of both mTORC1 and mTORC2, which regulates cell growth and survival in response to nutrient and hormonal signals. mTORC1 is activated in response to growth factors or amino acids. Growth factor-stimulated mTORC1 activation involves a AKT1-mediated phosphorylation of TSC1-TSC2, which leads to the activation of the RHEB GTPase that potently activates the protein kinase activity of mTORC1. Amino acid-signaling to mTORC1 requires its relocalization to the lysosomes mediated by the Ragulator complex and the Rag GTPases. Activated mTORC1 up-regulates protein synthesis by phosphorylating key regulators of mRNA translation and ribosome synthesis. mTORC1 phosphorylates EIF4EBP1 and releases it from inhibiting the elongation initiation factor 4E (eiF4E). mTORC1 phosphorylates and activates S6K1 at 'Thr-389', which then promotes protein synthesis by phosphorylating PDCD4 and targeting it for degradation. Within mTORC1, LST8 interacts directly with MTOR and enhances its kinase activity. In nutrient-poor conditions, stabilizes the MTOR-RPTOR interaction and favors RPTOR-mediated inhibition of MTOR activity. mTORC2 is also activated by growth factors, but seems to be nutrient-insensitive. mTORC2 seems to function upstream of Rho GTPases to regulate the actin cytoskeleton, probably by activating one or more Rho-type guanine nucleotide exchange factors. mTORC2 promotes the serum-induced formation of stress-fibers or F-actin. mTORC2 plays a critical role in AKT1 'Ser-473' phosphorylation, which may facilitate the phosphorylation of the activation loop of AKT1 on 'Thr-308' by PDK1 which is a prerequisite for full activation. mTORC2 regulates the phosphorylation of SGK1 at 'Ser-422'. mTORC2 also modulates the phosphorylation of PRKCA on 'Ser-657' (By similarity).

Associated metabolites
Guanine